MNXR177590: RXN-9819.c

Reaction: 2 NADH + indole + O2 = cis-indole-2,3-dihydrodiol + 2 NAD(+)
Not balanced or not checked.
Compounds:
- NADH (MNXM10; chebi:57945), C21H27N7O14P2, charge -2, SMILES NC(=O)C1=CN([C@@H]2O[C@H](COP(=O)([O-])OP(=O)([O-])OC[C@H]3O[C@@H](N4C=NC5=C4N=CN=C5N)[C@H](O)[C@@H]3O)[C@@H](O)[C@H]2O)C=CC1
- indole (MNXM735090; chebi:16881), C8H7N, charge 0, SMILES C1=CC2=C(C=C1)NC=C2
- O2 (MNXM735438; chebi:15379), O2, charge 0, SMILES O=O
- cis-indole-2,3-dihydrodiol (MNXM11105; metacycM:CPD-10523), C8H9NO2, charge 0, SMILES O[C@@H]1C2=C(C=CC=C2)N[C@@H]1O
- NAD(+) (MNXM8; chebi:57540), C21H26N7O14P2, charge -1, SMILES NC(=O)C1=CC=C[N+]([C@@H]2O[C@H](COP(=O)([O-])OP(=O)([O-])OC[C@H]3O[C@@H](N4C=NC5=C4N=CN=C5N)[C@H](O)[C@@H]3O)[C@@H](O)[C@H]2O)=C1

The same reaction in each source database:
- ModelSEED rxn25857 (RXN-9819.c): 2 NADH + O2 + indol = 2 NAD + cis-indole-2,3-dihydrodiol
